Upon intravesical administration, NIR (808 nm) irradiation triggers mild photothermal heating (PTT) of FMCC@PNH, inducing phase transition of the thermosensitive hydrogel and controlled release of Fe/Mn@CN‐ChOx‐CS (FMCC) nanozymes
NIR‐Activatable Domino Cascade Catalysis Nanozyme Reactor for Multi‐Mechanism Synergistic Immunotherapy in Bladder Cancer. Yongnan Jiang, et al. Adv Sci (Weinh). 2026 Mar;13(18). PMC13042462, S1

Upon intravesical administration, NIR (808 nm) irradiation triggers mild photothermal heating (PTT) of FMCC@PNH, inducing phase transition of the thermosensitive hydrogel and controlled release of Fe/Mn@CN‐ChOx‐CS (FMCC) nanozymes. Released FMCC efficiently penetrates bladder tumors and exerts cascade catalytic effects. Cholesterol oxidase (ChOx) catalyzes cholesterol oxidation to generate H2O2, which is further decomposed by POD‐ and CAT‐like activities into •OH and O2, inducing oxidative damage while alleviating hypoxia. GSHox‐like activity depletes GSH, inhibiting GPX4/FSP1 and amplifying ferroptosis. The resulting DNA damage and Mn2+ release synergistically activate the cGAS–STING pathway, leading to phosphorylation of TBK1/IRF3 and secretion of IFN‐β and IL‐6. These cytokines promote dendritic cell (DC) maturation, M1 macrophage polarization, and infiltration of CD8+ T, NK, and central memory T (TCM) cells, thereby establishing systemic antitumor immunity and suppressing tumor recurrence and metastasis

Text mining of the figure suggests these Homo sapiens genes: GPX4, S100A4, ATL1, AIFM2, TBK1, CAT, CRAT, IRF3, STING1, CGAS, IFNA1, IL6
